Relations of Homo sapiens TAB3-AS1 in Comparative Toxicogenomics Database, through Pathway Commons
This database curates links between chemicals and genes. Its gene-to-gene pairs are inferred by rule, often only because both genes are linked to the same chemical, so the cited papers may not show a direct effect.

TAB3-AS1 controls expression of TAB3 [PMID 33656867].
TAB3-AS1 is affected by hydroxyl [PMID 33656867]; ozone [PMID 33656867].